Organism: Pseudomonas syringae pv. syringae

Member: GDP-mannose 6-dehydrogenase, gene algD, UniProt P59793, EC 1.1.1.132
  GDP-alpha-D-mannose + 2 NAD(+) + H2O = GDP-alpha-D-mannuronate + 2 NADH + 3 H(+) [RHEA:21728]

Pathway: alginate biosynthesis (glycan biosynthesis) in Pseudomonas syringae pv. syringae.
